Mycotoxin biosynthesis in Gibberella fujikuroi (strain CBS 195.34 / IMI 58289 / NRRL A-6831) (Bakanae and foot rot disease fungus) (Fusarium fujikuroi)

Class: Mycotoxin biosynthesis

Member: Diels-Alderase, gene DA, UniProt S0DV66, EC 5.5.1.-
  (5S)-3-[(2E,6R,8E,10E,12E)-2,6-dimethyltetradeca-2,8,10,12-tetraenoyl]-5-(hydroxymethyl)pyrrolidine-2,4-dione => trichosetin [RHEA:67328]
  Evidence for the pathway: curator inference (PMID:28379186)
Member: Trans-enoyl reductase, gene ER, UniProt S0DXU0, EC 1.-.-.-
  L-serine + 7 malonyl-CoA + acetyl-CoA + 2 S-adenosyl-L-methionine + 8 NADPH + ATP + 11 H(+) => (5S)-3-[(2E,6R,8E,10E,12E)-2,6-dimethyltetradeca-2,8,10,12-tetraenoyl]-5-(hydroxymethyl)pyrrolidine-2,4-dione + AMP + 2 S-adenosyl-L-homocysteine + 7 CO2 + diphosphate + 8 NADP(+) + 8 CoA + 6 H2O [RHEA:67324]
  Evidence for the pathway: curator inference (PMID:28379186)
Member: Reducing polyketide synthase FUB1, gene FUB1, UniProt S0DRI1, EC 2.3.1.-
  Function: Reducing polyketide synthase; part of the gene cluster that mediates the biosynthesis of fusaric acid, a mycotoxin with low to moderate toxicity to animals and humans, but with high phytotoxic properties (PubMed:24389666, PubMed:26662839, PubMed:33155797). FUB1 generates the triketide trans-2-hexenoic acid from 3 malonyl-CoA units which is further released by the hydrolase FUB4 (PubMed:24389666, PubMed:26662839, PubMed:33155797). L-aspartate is suggested as fusaric acid amino acid precursor that is activated and further processed to O-acetyl-L-homoserine (OAH) by cluster enzymes aspartate kinase FUB3 and homoserine O-acetyltransferase FUB5, as well as enzymes of the primary metabolism. On the other hand, the polyketide synthase (PKS) FUB1 generates the triketide trans-2-hexenoic acid which is released by the hydrolase FUB4 and reduced by FUB8 to yield trans-2-hexenal. FUB6 acts as a strict ene-reductase that catalyzes ene-reduction of trans-2-hexenal to n-hexanal using NADPH but not NADH. FUB7 then acts as a PLP-dependent enzyme catalyzing C-C bond formation to convert n-hexanal into tetrahydrofusaric acid in the presence of O-acetyl-L-homoserine (OAH) produced by FUB5. The product of FUB7 is epimerized at C-5, presumably through facile tautomerization between the imine tautomer and the enamine tautomer. Finally, FUB9 is an FMN-dependent oxidase catalyzing dehydrogenative aromatization of the enamine tautomer of tetrahydrofusaric acid to yield fusaric acid (PubMed:26662839, PubMed:33155797).
  Evidence for the pathway: experimental (PMID:24389666, PMID:26662839, PMID:33155797)
Member: Fusaric acid biosynthesis protein 2, gene FUB2, UniProt S0DRX0
  Function: Part of the gene cluster that mediates the biosynthesis of fusaric acid, a mycotoxin with low to moderate toxicity to animals and humans, but with high phytotoxic properties (PubMed:24389666, PubMed:26662839). The precise role of FUB2 in the fusaric acid biosynthetic pathway remains unclear (PubMed:24389666). L-aspartate is suggested as fusaric acid amino acid precursor that is activated and further processed to O-acetyl-L-homoserine (OAH) by cluster enzymes aspartate kinase FUB3 and homoserine O-acetyltransferase FUB5, as well as enzymes of the primary metabolism. On the other hand, the polyketide synthase (PKS) FUB1 generates the triketide trans-2-hexenoic acid which is released by the hydrolase FUB4 and reduced by FUB8 to yield trans-2-hexenal. FUB6 acts as a strict ene-reductase that catalyzes ene-reduction of trans-2-hexenal to n-hexanal using NADPH but not NADH. FUB7 then acts as a PLP-dependent enzyme catalyzing C-C bond formation to convert n-hexanal into tetrahydrofusaric acid in the presence of O-acetyl-L-homoserine (OAH) produced by FUB5. The product of FUB7 is epimerized at C-5, presumably through facile tautomerization between the imine tautomer and the enamine tautomer. Finally, FUB9 is an FMN-dependent oxidase catalyzing dehydrogenative aromatization of the enamine tautomer of tetrahydrofusaric acid to yield fusaric acid (PubMed:24389666, PubMed:26662839).
  Evidence for the pathway: experimental (PMID:24389666)
Member: Aspartate kinase FUB3, gene FUB3, UniProt S0DVT6, EC 2.7.2.4
  L-aspartate + ATP = 4-phospho-L-aspartate + ADP [RHEA:23776] PMID:26662839
  Function: Aspartate kinase; part of the gene cluster that mediates the biosynthesis of fusaric acid, a mycotoxin with low to moderate toxicity to animals and humans, but with high phytotoxic properties (PubMed:24389666, PubMed:26662839). FUB3 and FUB5 are probably involved in the formation of the intermediate O-acetyl-L-homoserine (OAH) from L-aspartate (PubMed:26662839). L-aspartate is suggested as fusaric acid amino acid precursor that is activated and further processed to O-acetyl-L-homoserine (OAH) by cluster enzymes aspartate kinase FUB3 and homoserine O-acetyltransferase FUB5, as well as enzymes of the primary metabolism. On the other hand, the polyketide synthase (PKS) FUB1 generates the triketide trans-2-hexenoic acid which is released by the hydrolase FUB4 and reduced by FUB8 to yield trans-2-hexenal. FUB6 acts as a strict ene-reductase that catalyzes ene-reduction of trans-2-hexenal to n-hexanal using NADPH but not NADH. FUB7 then acts as a PLP-dependent enzyme catalyzing C-C bond formation to convert n-hexanal into tetrahydrofusaric acid in the presence of O-acetyl-L-homoserine (OAH) produced by FUB5. The product of FUB7 is epimerized at C-5, presumably through facile tautomerization between the imine tautomer and the enamine tautomer. Finally, FUB9 is an FMN-dependent oxidase catalyzing dehydrogenative aromatization of the enamine tautomer of tetrahydrofusaric acid to yield fusaric acid (PubMed:24389666, PubMed:26662839).
  Evidence for the pathway: experimental (PMID:24389666, PMID:26662839)
Member: Hydrolase FUB4, gene FUB4, UniProt S0DRW4, EC 3.1.-.-
  Function: Hydrolase; part of the gene cluster that mediates the biosynthesis of fusaric acid, a mycotoxin with low to moderate toxicity to animals and humans, but with high phytotoxic properties (PubMed:24389666, PubMed:26662839). FUB4 releases the triketide trans-2-hexenoic acid from the polyketide synthase FUB1 (PubMed:24389666, PubMed:26662839). L-aspartate is suggested as fusaric acid amino acid precursor that is activated and further processed to O-acetyl-L-homoserine (OAH) by cluster enzymes aspartate kinase FUB3 and homoserine O-acetyltransferase FUB5, as well as enzymes of the primary metabolism. On the other hand, the polyketide synthase (PKS) FUB1 generates the triketide trans-2-hexenoic acid which is released by the hydrolase FUB4 and reduced by FUB8 to yield trans-2-hexenal. FUB6 acts as a strict ene-reductase that catalyzes ene-reduction of trans-2-hexenal to n-hexanal using NADPH but not NADH. FUB7 then acts as a PLP-dependent enzyme catalyzing C-C bond formation to convert n-hexanal into tetrahydrofusaric acid in the presence of O-acetyl-L-homoserine (OAH) produced by FUB5. The product of FUB7 is epimerized at C-5, presumably through facile tautomerization between the imine tautomer and the enamine tautomer. Finally, FUB9 is an FMN-dependent oxidase catalyzing dehydrogenative aromatization of the enamine tautomer of tetrahydrofusaric acid to yield fusaric acid (PubMed:24389666, PubMed:26662839).
  Evidence for the pathway: experimental (PMID:24389666, PMID:26662839)
Member: Homoserine O-acetyltransferase FUB5, gene FUB5, UniProt S0DUX2, EC 2.3.1.31
  L-homoserine + acetyl-CoA = O-acetyl-L-homoserine + CoA [RHEA:13701] PMID:26662839
  Evidence for the pathway: experimental (PMID:24389666, PMID:26662839)
Member: Ene-reductase FUB6, gene FUB6, UniProt S0DRW9, EC 1.-.-.-
  Function: Dehydrogenase; part of the gene cluster that mediates the biosynthesis of fusaric acid, a mycotoxin with low to moderate toxicity to animals and humans, but with high phytotoxic properties (PubMed:26662839, PubMed:33155797). Within the pathway, FUB6 acts as a strict ene-reductase that catalyzes ene-reduction of trans-2-hexenal to n-hexanal using NADPH but not NADH. Does not possess any aldehyde reductase activity and does not form n-hexanol nor trans-2-hexenol. Other alpha/beta-unsaturated aldehydes, such as crotonaldehyde and cinnamaldehyde, are also substrates for FUB6, but the catalytic efficiencies are more than 10-fold lower than that for trans-2-hexenal. Can only reduce activated C=C double bonds, as the trans-2-hexenol and trans-2-hexenoic acid are not substrates for FUB6 (PubMed:33155797). L-aspartate is suggested as fusaric acid amino acid precursor that is activated and further processed to O-acetyl-L-homoserine (OAH) by cluster enzymes aspartate kinase FUB3 and homoserine O-acetyltransferase FUB5, as well as enzymes of the primary metabolism. On the other hand, the polyketide synthase (PKS) FUB1 generates the triketide trans-2-hexenoic acid which is released by the hydrolase FUB4 and reduced by FUB8 to yield trans-2-hexenal. FUB6 acts as a strict ene-reductase that catalyzes ene-reduction of trans-2-hexenal to n-hexanal using NADPH but not NADH. FUB7 then acts as a PLP-dependent enzyme catalyzing C-C bond formation to convert n-hexanal into tetrahydrofusaric acid in the presence of O-acetyl-L-homoserine (OAH) produced by FUB5. The product of FUB7 is epimerized at C-5, presumably through facile tautomerization between the imine tautomer and the enamine tautomer. Finally, FUB9 is an FMN-dependent oxidase catalyzing dehydrogenative aromatization of the enamine tautomer of tetrahydrofusaric acid to yield fusaric acid (PubMed:26662839, PubMed:33155797).
  Evidence for the pathway: experimental (PMID:26662839, PMID:33155797)
Member: Sulfhydrylase FUB7, gene FUB7, UniProt S0DUX5, EC 2.5.1.-
  Cofactors: pyridoxal 5'-phosphate
  Regulation: Metal ions such as Cu(2+) and Zn(2+) can strongly inhibit the enzyme activity.
  Function: Sulfhydrylase; part of the gene cluster that mediates the biosynthesis of fusaric acid, a mycotoxin with low to moderate toxicity to animals and humans, but with high phytotoxic properties (PubMed:26662839, PubMed:33155797, PubMed:38308582). Within the pathway, FUB7 acts as a PLP-dependent enzyme catalyzing C-C bond formation and converts n-hexanal into tetrahydrofusaric acid in the presence of O-acetyl-L-homoserine (OAH) produced by FUB5. FUB7 first generates a vinylglycine intermediate (ketimine form) from OAH, which then undergoes conjugate addition by attack from the enolate tautomer of n-hexanal to give an enamine adduct. Protonation at C-beta (where deuterium is incorporated) followed by quinonoid formation and protonation at C-alpha (where the second deuterium is incorporated) yields the final external aldimine adduct. Offloading the product and regeneration of the internal aldimine set the enzyme ready for another catalytic cycle. Released (2S)-2-amino-5-formylnonanoic acid can undergo intramolecular cyclization and dehydration to afford tetrahydrofusaric acid. O-Succinyl-L-homoserine can also serve as the amino acid donor, albeit with much lower efficiency. Other O-substituted homoserines or S-substituted homocysteines/methionines are not substrates for FUB7 (PubMed:33155797, PubMed:38308582). L-aspartate is suggested as fusaric acid amino acid precursor that is activated and further processed to O-acetyl-L-homoserine (OAH) by cluster enzymes aspartate kinase FUB3 and homoserine O-acetyltransferase FUB5, as well as enzymes of the primary metabolism. On the other hand, the polyketide synthase (PKS) FUB1 generates the triketide trans-2-hexenoic acid which is released by the hydrolase FUB4 and reduced by FUB8 to yield trans-2-hexenal. FUB6 acts as a strict ene-reductase that catalyzes ene-reduction of trans-2-hexenal to n-hexanal using NADPH but not NADH. FUB7 then acts as a PLP-dependent enzyme catalyzing C-C bond formation to convert n-hexanal into tetrahydrofusaric acid in the presence of O-acetyl-L-homoserine (OAH) produced by FUB5. The product of FUB7 is epimerized at C-5, presumably through facile tautomerization between the imine tautomer and the enamine tautomer. Finally, FUB9 is an FMN-dependent oxidase catalyzing dehydrogenative aromatization of the enamine tautomer of tetrahydrofusaric acid to yield fusaric acid (PubMed:26662839, PubMed:33155797).
  Evidence for the pathway: experimental (PMID:26662839, PMID:33155797, PMID:38308582)
Member: Adenylate-forming reductase FUB8, gene FUB8, UniProt S0DXJ2, EC 1.2.1.-
  Function: Non-canonical non-ribosomal peptide synthetase; part of the gene cluster that mediates the biosynthesis of fusaric acid, a mycotoxin with low to moderate toxicity to animals and humans, but with high phytotoxic properties (PubMed:26662839, PubMed:33155797). Within the pathway, FUB8 catalyzes the reduction of the triketide precursor trans-2-hexenoic acid synthesized by FUB1 and FUB4. FUB8 is shown to be highly specific to trans-2-hexenoic acid in terms of both chain length and functional groups. Reduction of the saturated substrate analog n-hexanoic acid is 10-fold slower, and neither the 2-carbon shorter crotonoic acid or the 2-carbon longer trans-2-octenoic acid is a good substrate for FUB8 (PubMed:33155797). L-aspartate is suggested as fusaric acid amino acid precursor that is activated and further processed to O-acetyl-L-homoserine (OAH) by cluster enzymes aspartate kinase FUB3 and homoserine O-acetyltransferase FUB5, as well as enzymes of the primary metabolism. On the other hand, the polyketide synthase (PKS) FUB1 generates the triketide trans-2-hexenoic acid which is released by the hydrolase FUB4 and reduced by FUB8 to yield trans-2-hexenal. FUB6 acts as a strict ene-reductase that catalyzes ene-reduction of trans-2-hexenal to n-hexanal using NADPH but not NADH. FUB7 then acts as a PLP-dependent enzyme catalyzing C-C bond formation to convert n-hexanal into tetrahydrofusaric acid in the presence of O-acetyl-L-homoserine (OAH) produced by FUB5. The product of FUB7 is epimerized at C-5, presumably through facile tautomerization between the imine tautomer and the enamine tautomer. Finally, FUB9 is an FMN-dependent oxidase catalyzing dehydrogenative aromatization of the enamine tautomer of tetrahydrofusaric acid to yield fusaric acid (PubMed:26662839, PubMed:33155797).
  Evidence for the pathway: experimental (PMID:26662839, PMID:33155797)
Member: Oxidase FUB9, gene FUB9, UniProt S0DRI9, EC 1.-.-.-
  Cofactors: FMN
  Function: Oxidase; part of the gene cluster that mediates the biosynthesis of fusaric acid, a mycotoxin with low to moderate toxicity to animals and humans, but with high phytotoxic properties (PubMed:26662839, PubMed:33155797). FUB9 is an FMN-dependent oxidase catalyzing dehydrogenative aromatization of the enamine tautomer of tetrahydrofusaric acid to yield fusaric acid. Neither 2-cyclohexene-1-carboxylate (2-CHA), nor 3-cyclohexene-1-carboxylate (3-CHA) are substrates for FUB9 (PubMed:33155797). L-aspartate is suggested as fusaric acid amino acid precursor that is activated and further processed to O-acetyl-L-homoserine (OAH) by cluster enzymes aspartate kinase FUB3 and homoserine O-acetyltransferase FUB5, as well as enzymes of the primary metabolism. On the other hand, the polyketide synthase (PKS) FUB1 generates the triketide trans-2-hexenoic acid which is released by the hydrolase FUB4 and reduced by FUB8 to yield trans-2-hexenal. FUB6 acts as a strict ene-reductase that catalyzes ene-reduction of trans-2-hexenal to n-hexanal using NADPH but not NADH. FUB7 then acts as a PLP-dependent enzyme catalyzing C-C bond formation to convert n-hexanal into tetrahydrofusaric acid in the presence of O-acetyl-L-homoserine (OAH) produced by FUB5. The product of FUB7 is epimerized at C-5, presumably through facile tautomerization between the imine tautomer and the enamine tautomer. Finally, FUB9 is an FMN-dependent oxidase catalyzing dehydrogenative aromatization of the enamine tautomer of tetrahydrofusaric acid to yield fusaric acid (PubMed:26662839, PubMed:33155797).
  Evidence for the pathway: experimental (PMID:26662839, PMID:33155797)
Member: Fusarin C synthetase, gene FUS1, UniProt S0EEY3, EC 2.3.1.-
  Function: Fusarin C synthetase; part of the gene cluster that mediates the biosynthesis of the mycotoxin fusarin C (PubMed:22865073, PubMed:23932525). Within the cluster, FUS1, FUS2, FUS8 and FUS9 are sufficient for fusarin production (PubMed:23932525). The roles of the other FUS members are yet undetermined (PubMed:23932525). The fusarin C synthetase FUS1 is responsible for the condensation of one acetyl-coenzyme A (CoA) unit with six malonyl-CoA units and the amide linkage of the arising heptaketide and homoserine, subsequently releasing the first intermediate, prefusarin, as an alcohol with an open ring structure (PubMed:23932525). The cytochrome P450 monooxygenase FUS8 participates in multiple oxidation processes at carbon C-20 and is able to use the FUS1 product as substrate, resulting in formation of 20-hydroxy-prefusarin (PubMed:23932525). This reaction seems to be essential before the 2-pyrrolidone ring closure can be catalyzed by FUS2, generating 20-hydroxy-fusarin (PubMed:23932525). FUS8 is able to further oxidizes carbon C-20 after ring closure, resulting in the formation of carboxy-fusarin C (PubMed:23932525). As the last step, FUS9 methylates the hydroxyl group at C-21 to generate fusarin C (PubMed:23932525). Fusarin C can then rearrange to epi-fusarin C, the (z)-isomers, and fusarin A and fusarin D (PubMed:23932525).
  Evidence for the pathway: experimental (PMID:23932525)
Member: 20-hydroxy-prefusarin hydrolase FUS2, gene FUS2, UniProt S0EE80, EC 3.7.1.-
  Function: 20-hydroxy-prefusarin hydrolase; part of the gene cluster that mediates the biosynthesis of the mycotoxin fusarin C (PubMed:23932525). Within the cluster, FUS1, FUS2, FUS8 and FUS9 are sufficient for fusarin production (PubMed:23932525). The roles of the other FUS members are yet undetermined (PubMed:23932525). The fusarin C synthetase FUS1 is responsible for the condensation of one acetyl-coenzyme A (CoA) unit with six malonyl-CoA units and the amide linkage of the arising heptaketide and homoserine, subsequently releasing the first intermediate, prefusarin, as an alcohol with an open ring structure (PubMed:23932525). The cytochrome P450 monooxygenase FUS8 participates in multiple oxidation processes at carbon C-20 and is able to use the FUS1 product as substrate, resulting in formation of 20-hydroxy-prefusarin (PubMed:23932525). This reaction seems to be essential before the 2-pyrrolidone ring closure can be catalyzed by FUS2, generating 20-hydroxy-fusarin (PubMed:23932525). FUS8 is able to further oxidizes carbon C-20 after ring closure, resulting in the formation of carboxy-fusarin C (PubMed:23932525). As the last step, FUS9 methylates the hydroxyl group at C-21 to generate fusarin C (PubMed:23932525). Fusarin C can then rearrange to epi-fusarin C, the (z)-isomers, and fusarin A and fusarin D (PubMed:23932525).
  Evidence for the pathway: experimental (PMID:23932525)
Member: Cytochrome P450 monooxygenase FUS8, gene FUS8, UniProt S0EE84, EC 1.-.-.-
  Cofactors: heme
  Location: Membrane; Single-pass membrane protein
  Function: Cytochrome P450 monooxygenase; part of the gene cluster that mediates the biosynthesis of the mycotoxin fusarin C (PubMed:23932525). Within the cluster, FUS1, FUS2, FUS8 and FUS9 are sufficient for fusarin production (PubMed:23932525). The roles of the other FUS members are yet undetermined (PubMed:23932525). The fusarin C synthetase FUS1 is responsible for the condensation of one acetyl-coenzyme A (CoA) unit with six malonyl-CoA units and the amide linkage of the arising heptaketide and homoserine, subsequently releasing the first intermediate, prefusarin, as an alcohol with an open ring structure (PubMed:23932525). The cytochrome P450 monooxygenase FUS8 participates in multiple oxidation processes at carbon C-20 and is able to use the FUS1 product as substrate, resulting in formation of 20-hydroxy-prefusarin (PubMed:23932525). This reaction seems to be essential before the 2-pyrrolidone ring closure can be catalyzed by FUS2, generating 20-hydroxy-fusarin (PubMed:23932525). FUS8 is able to further oxidizes carbon C-20 after ring closure, resulting in the formation of carboxy-fusarin C (PubMed:23932525). As the last step, FUS9 methylates the hydroxyl group at C-21 to generate fusarin C (PubMed:23932525). Fusarin C can then rearrange to epi-fusarin C, the (z)-isomers, and fusarin A and fusarin D (PubMed:23932525).
  Evidence for the pathway: experimental (PMID:23932525)
Member: Methyltransferase FUS9, gene FUS9, UniProt S0EHD6, EC 2.1.1.-
  Cofactors: Mg(2+)
  Function: Methyltransferase; part of the gene cluster that mediates the biosynthesis of the mycotoxin fusarin C (PubMed:23932525). Within the cluster, FUS1, FUS2, FUS8 and FUS9 are sufficient for fusarin production (PubMed:23932525). The roles of the other FUS members are yet undetermined (PubMed:23932525). The fusarin C synthetase FUS1 is responsible for the condensation of one acetyl-coenzyme A (CoA) unit with six malonyl-CoA units and the amide linkage of the arising heptaketide and homoserine, subsequently releasing the first intermediate, prefusarin, as an alcohol with an open ring structure (PubMed:23932525). The cytochrome P450 monooxygenase FUS8 participates in multiple oxidation processes at carbon C-20 and is able to use the FUS1 product as substrate, resulting in formation of 20-hydroxy-prefusarin (PubMed:23932525). This reaction seems to be essential before the 2-pyrrolidone ring closure can be catalyzed by FUS2, generating 20-hydroxy-fusarin (PubMed:23932525). FUS8 is able to further oxidizes carbon C-20 after ring closure, resulting in the formation of carboxy-fusarin C (PubMed:23932525). As the last step, FUS9 methylates the hydroxyl group at C-21 to generate fusarin C (PubMed:23932525). Fusarin C can then rearrange to epi-fusarin C, the (z)-isomers, and fusarin A and fusarin D (PubMed:23932525).
  Evidence for the pathway: experimental (PMID:23932525)
Member: Trichosetin synthetase PKS-NRPS1, gene PKS-NRPS1, UniProt S0DS59, EC 2.3.1.-, 6.3.2.-
  L-serine + 7 malonyl-CoA + acetyl-CoA + 2 S-adenosyl-L-methionine + 8 NADPH + ATP + 11 H(+) => (5S)-3-[(2E,6R,8E,10E,12E)-2,6-dimethyltetradeca-2,8,10,12-tetraenoyl]-5-(hydroxymethyl)pyrrolidine-2,4-dione + AMP + 2 S-adenosyl-L-homocysteine + 7 CO2 + diphosphate + 8 NADP(+) + 8 CoA + 6 H2O [RHEA:67324]
  Evidence for the pathway: curator inference (PMID:28379186)
